Norepinephrine (part 1 of 4)
Rattus norvegicus, Comparative Toxicogenomics Database, MeSH D009638

Norepinephrine results in increased expression of mRNA:
- Alox5ap, Camk2b, Crot, Fgr, Gja1, Gpc3, Hbb-b1, Mt3, Myh11, Nfe2l2, Pam, Pex2, Pik3c3, Pnlip, Safb, Slc18a2, Star, Syk, Timm13, Tp53, Xdh (PMID 14618266)
- Col1a1, Col3a1, Il1b, Il6, Nppa, Serpinh1 (PMID 10722803)
- Plcb1, Plcb3, Plcd1, Plcg1 (PMID 16714034)
- Tgfb1, Tgfb2, Tgfb3 (PMID 15326086)
- Acta1, Myh7 (PMID 17592507)
- Ddit3, Hspa5 (PMID 16338971)
- Fos, Jun (PMID 19225867)
- Mmp2, Timp2 (PMID 14577597)
- Ppara, Pparg (PMID 19109942)
- Bax (PMID 18675472)
- C5ar2 (PMID 15715664)
- Edn1 (PMID 11435416)
- G6pd (PMID 7605896)
- Gk (PMID 12736183)
- Lpl (PMID 9032464)
- Mmp9 (PMID 16864425)
- Ntf3 (PMID 19854260)
- Scd (PMID 22413010)
- Slc8a1 (PMID 11179087)
- Tnf (PMID 15158148)
- Ucp2 (PMID 12588052)

Norepinephrine results in increased activity of protein:
- Casp2, Casp3, Casp6, Casp9 (PMID 14732211)
- Plcb1, Plcb3, Plcd1, Plcg1 (PMID 16714034)
- Mmp2, Mmp9 (PMID 16864425)
- Aanat (PMID 16805813)
- Adra1a (PMID 10416824)
- Adrb3 (PMID 17622774)
- G6pd (PMID 7605896)
- Gk (PMID 12736183)
- Il6 (PMID 11406463)
- Pgd (PMID 1378361)

Norepinephrine results in increased expression of protein:
- Plcb1, Plcb3, Plcd1, Plcg1 (PMID 16714034)
- Bax, Casp3, Htr2b (PMID 20374255)
- Ddit3, Hspa5 (PMID 16338971)
- C5ar2 (PMID 15715664)
- Il6 (PMID 11406463)
- Ntf3 (PMID 19854260)
- Serpinh1 (PMID 10722803)
- Slc8a1 (PMID 11179087)
- Tgfb2 (PMID 15326086)

Norepinephrine results in decreased expression of mRNA:
- Cited4, Dnm2, Myl3, Naalad2, Pak3, Pmpcb (PMID 14618266)
- Atp2a2, Myh6 (PMID 17592507)
- Bcl2l1 (PMID 18675472)
- Cpt1a (PMID 19109942)
- Ngf (PMID 8593794)

Norepinephrine results in increased phosphorylation of protein:
- Myl1, Ppp1r12a, Ppp1r14a, Prkd1 (PMID 37963515)
- Mapk1, Mapk3 (PMID 11054474)
- Foxo3 (PMID 19168439)
- Jun (PMID 19225867)
- Mapk8 (PMID 17041759)

Norepinephrine results in decreased expression of protein:
- Aqp2, Slc12a1, Slc14a2 (PMID 16788141)
- Bcl2 (PMID 14732211)
- Ngf (PMID 8593794)
- Sod2 (PMID 19168439)

Norepinephrine results in increased expression of:
- Egr1, Fosb, Jun, Junb (PMID 7905536)
- Fos, Myc (PMID 7605896)

Norepinephrine results in increased cleavage of protein:
- Casp3, Casp9 (PMID 16338971)

Norepinephrine affects the activity of protein:
- Casp8, Casp9 (PMID 25437044)

Norepinephrine affects the localization of protein:
- Cycs, Xbp1 (PMID 16338971)

Norepinephrine affects the expression of mRNA:
- Myh7 (PMID 25437044)
- Pygm (PMID 14618266)

Norepinephrine affects the expression of protein:
- Adra1a (PMID 12417256)

Norepinephrine affects the abundance of protein:
- Agt (PMID 614752)

Norepinephrine results in decreased expression of protein modified form:
- Akt1 (PMID 16338971)

Norepinephrine results in increased cleavage of protein alternative form:
- Casp12 (PMID 16338971)

Norepinephrine results in increased localization of protein:
- Cycs (PMID 16338971)

Norepinephrine results in increased activity of promoter:
- Edn1 (PMID 11435416)

Norepinephrine results in increased activity of mRNA:
- G6pd (PMID 1378361)

Norepinephrine affects the secretion of protein:
- Il1b (PMID 16386803)

Norepinephrine results in decreased activity of protein:
- Odc1 (PMID 1850525)

Norepinephrine results in increased phosphorylation of protein alternative form:
- Shc1 (PMID 19168439)

Norepinephrine results in increased secretion of protein:
- Tnf (PMID 15158148)

Interactions in context:
- 11-nor-delta(9)-tetrahydrocannabinol-9-carboxylic acid inhibits the reaction [Norepinephrine results in increased activity of AANAT protein] (PMID 16805813)
- Cannabidiol inhibits the reaction [Norepinephrine results in increased activity of AANAT protein] (PMID 16805813)
- Cannabinol inhibits the reaction [Norepinephrine results in increased activity of AANAT protein] (PMID 16805813)
- ADA protein results in decreased susceptibility to Norepinephrine (PMID 7949234)
- Propranolol promotes the reaction [ADA protein results in decreased susceptibility to Norepinephrine] (PMID 7949234)
- 5-methylurapidil inhibits the reaction [Norepinephrine results in increased activity of ADRA1A protein] (PMID 10416824)
- ADRA1A protein affects the susceptibility to Norepinephrine (PMID 12417256)
- BMY 7378 inhibits the reaction [Norepinephrine results in increased activity of ADRA1A protein] (PMID 10416824)
- [chlorethylclonidine co-treated with Phenoxybenzamine] inhibits the reaction [Norepinephrine results in increased activity of ADRA1A protein] (PMID 10416824)
- chlorethylclonidine inhibits the reaction [Norepinephrine results in increased activity of ADRA1A protein] (PMID 10416824)
- Phenoxybenzamine inhibits the reaction [Norepinephrine results in increased activity of ADRA1A protein] (PMID 10416824)
- Prazosin inhibits the reaction [Norepinephrine results in increased activity of ADRA1A protein] (PMID 10416824)
- Spiperone inhibits the reaction [Norepinephrine results in increased activity of ADRA1A protein] (PMID 10416824)
- Norepinephrine binds to and affects the activity of ADRA1D protein (PMID 9639061)
- ADRA2A protein affects the secretion of Norepinephrine (PMID 11312645)
- [BRL 44408 binds to and results in decreased activity of ADRA2A protein] inhibits the reaction [Xylazine inhibits the reaction [Potassium results in increased secretion of Norepinephrine]] (PMID 11312645)
- Norepinephrine inhibits the reaction [Iodocyanopindolol binds to ADRB1 protein] (PMID 8096834)
- [ICI 118551 binds to and results in decreased activity of ADRB2 protein] inhibits the reaction [Fenoterol affects the abundance of Norepinephrine] (PMID 7969507)
- 3-(2-ethylphenoxy)-1-(1,2,3,4-tetrahydronaphth-1-ylamino)-2-propanol oxalate inhibits the reaction [Norepinephrine results in increased activity of ADRB3 protein] (PMID 17622774, 8569714)
- Norepinephrine binds to and results in increased activity of ADRB3 protein (PMID 7815362)
- AGT protein results in increased abundance of Norepinephrine (PMID 15741261)
- Carvedilol inhibits the reaction [AGT protein results in increased abundance of Norepinephrine] (PMID 15741261)
- Losartan inhibits the reaction [AGT protein results in increased abundance of Norepinephrine] (PMID 15741261)
- [AVP protein co-treated with Norepinephrine] inhibits the reaction [Triiodothyronine inhibits the reaction [EGF protein results in decreased expression of UCP1 mRNA]] (PMID 11742803)
- [AVP protein co-treated with Norepinephrine] inhibits the reaction [Triiodothyronine promotes the reaction [FGF1 protein results in increased expression of UCP1 mRNA]] (PMID 11742803)
- [AVP protein co-treated with Norepinephrine] inhibits the reaction [Triiodothyronine promotes the reaction [FGF2 protein results in increased expression of UCP1 mRNA]] (PMID 11742803)
- [AVP protein co-treated with Norepinephrine] inhibits the reaction [Triiodothyronine results in increased expression of UCP1 mRNA] (PMID 11742803)
- [EGF protein co-treated with AVP protein co-treated with Norepinephrine co-treated with Triiodothyronine] results in decreased expression of UCP1 mRNA (PMID 11742803)
- [FGF1 protein co-treated with AVP protein co-treated with Norepinephrine co-treated with Triiodothyronine] results in decreased expression of UCP1 mRNA (PMID 11742803)
- N-(1-methyl-5-indolyl)-N'-(3-methyl-5-isothiazolyl)urea inhibits the reaction [Norepinephrine results in increased expression of BAX protein] (PMID 20374255)
- Acetylcysteine inhibits the reaction [Norepinephrine results in decreased expression of BCL2 protein] (PMID 17041759)
- N-(1-methyl-5-indolyl)-N'-(3-methyl-5-isothiazolyl)urea inhibits the reaction [Norepinephrine results in decreased expression of BCL2 protein] (PMID 20374255)
- CALCA protein affects the susceptibility to Norepinephrine (PMID 18055875)
- CALCA protein results in increased abundance of Norepinephrine (PMID 8058111)
- Propranolol promotes the reaction [CALCA protein affects the susceptibility to Norepinephrine] (PMID 18055875)
- CAT protein inhibits the reaction [Norepinephrine results in increased cleavage of CASP12 protein alternative form] (PMID 16338971)
- Acetylcysteine inhibits the reaction [Norepinephrine results in increased activity of CASP2 protein] (PMID 15158148, 17041759)
- Ascorbic Acid inhibits the reaction [Norepinephrine results in increased activity of CASP2 protein] (PMID 15158148)
- Acetylcysteine inhibits the reaction [Norepinephrine results in increased activity of CASP3 protein] (PMID 15158148, 17041759)
- Ascorbic Acid inhibits the reaction [Norepinephrine results in increased activity of CASP3 protein] (PMID 15158148)
- N-(1-methyl-5-indolyl)-N'-(3-methyl-5-isothiazolyl)urea inhibits the reaction [Norepinephrine results in increased expression of CASP3 protein] (PMID 20374255)
- Norepinephrine inhibits the reaction [Okadaic Acid results in increased activity of CASP3 protein] (PMID 11099166)
- Acetylcysteine inhibits the reaction [Norepinephrine results in increased activity of CASP6 protein] (PMID 15158148)
- Ascorbic Acid inhibits the reaction [Norepinephrine results in increased activity of CASP6 protein] (PMID 15158148)
- Acetylcysteine inhibits the reaction [Norepinephrine results in increased activity of CASP9 protein] (PMID 15158148)
- Ascorbic Acid inhibits the reaction [Norepinephrine results in increased activity of CASP9 protein] (PMID 15158148)
- Carvedilol inhibits the reaction [Norepinephrine results in increased expression of COL1A1 mRNA] (PMID 10722803, 19575289)
- Doxazosin inhibits the reaction [Norepinephrine results in increased expression of COL1A1 mRNA] (PMID 19575289)
- Carvedilol inhibits the reaction [Norepinephrine results in increased expression of COL3A1 mRNA] (PMID 10722803)
- corticotropin releasing hormone (9-41) inhibits the reaction [CRH protein affects the abundance of Norepinephrine] (PMID 1320258)
- CRH results in increased abundance of Norepinephrine (PMID 1320258)
- Norepinephrine affects the expression of and affects the secretion of CRH protein (PMID 3497798)
- Propranolol affects the reaction [Norepinephrine affects the expression of and affects the secretion of CRH protein] (PMID 3497798)
- Yohimbine affects the reaction [Norepinephrine affects the expression of and affects the secretion of CRH protein] (PMID 3497798)
- [CP 154526 binds to and results in decreased activity of CRHR1 protein] inhibits the reaction [Morphine deficiency affects the abundance of Norepinephrine] (PMID 24398105)
- [CP 154526 binds to and results in decreased activity of CRHR1 protein] inhibits the reaction [Naloxone affects the abundance of Norepinephrine] (PMID 24398105)
- Norepinephrine inhibits the reaction [Rotenone results in decreased expression of DRD1 mRNA] (PMID 20887679)
- Norepinephrine inhibits the reaction [Rotenone results in decreased expression of DRD1 protein] (PMID 20887679)
- Norepinephrine inhibits the reaction [Rotenone results in increased expression of DRD2 mRNA] (PMID 20887679)
- Norepinephrine inhibits the reaction [Rotenone results in increased expression of DRD2 protein] (PMID 20887679)
- 1-(6-((3-methoxyestra-1,3,5(10)-trien-17-yl)amino)hexyl)-1H-pyrrole-2,5-dione inhibits the reaction [EDN1 protein results in increased secretion of Norepinephrine] (PMID 14759557)
- BQ 610 inhibits the reaction [EDN1 protein results in increased secretion of Norepinephrine] (PMID 14759557)
- BQ 788 inhibits the reaction [EDN1 protein results in decreased secretion of Norepinephrine] (PMID 12184995)
- BQ 788 inhibits the reaction [EDN1 protein results in increased secretion of Norepinephrine] (PMID 14759557)
- [EDN1 protein binds to and results in increased activity of EDNRB protein] which results in decreased secretion of Norepinephrine (PMID 16023617)
- EDN1 protein results in decreased secretion of Norepinephrine (PMID 12184995)
- EDN1 protein results in increased secretion of Norepinephrine (PMID 14759557)
- KT 5823 inhibits the reaction [EDN1 protein results in decreased secretion of Norepinephrine] (PMID 12184995)
- Metoprolol inhibits the reaction [Norepinephrine results in increased expression of EDN1 mRNA] (PMID 11435416)
- N-(2-(4-bromocinnamylamino)ethyl)-5-isoquinolinesulfonamide inhibits the reaction [EDN1 protein results in increased secretion of Norepinephrine] (PMID 14759557)
- Picrotoxin inhibits the reaction [EDN1 protein results in decreased secretion of Norepinephrine] (PMID 12184995)
- 1-(6-((3-methoxyestra-1,3,5(10)-trien-17-yl)amino)hexyl)-1H-pyrrole-2,5-dione inhibits the reaction [EDN3 protein results in increased secretion of Norepinephrine] (PMID 14759557)
- 2-aminoethoxydiphenyl borate inhibits the reaction [EDN3 protein results in increased secretion of Norepinephrine] (PMID 14759557)
- bisindolylmaleimide I inhibits the reaction [EDN3 protein results in increased secretion of Norepinephrine] (PMID 14759557)
- BQ 788 inhibits the reaction [EDN3 protein results in decreased secretion of Norepinephrine] (PMID 12184995)
- [EDN3 protein binds to and results in increased activity of EDNRB protein] which results in decreased secretion of Norepinephrine (PMID 16023617)
- EDN3 protein results in decreased secretion of Norepinephrine (PMID 12184995)
- EDN3 protein results in increased secretion of Norepinephrine (PMID 14759557)
- KT 5823 inhibits the reaction [EDN3 protein results in decreased secretion of Norepinephrine] (PMID 12184995)
- Picrotoxin inhibits the reaction [EDN3 protein results in decreased secretion of Norepinephrine] (PMID 12184995)
- [cyclo(Trp-Asp-Pro-Val-Leu) binds to and results in decreased activity of EDNRA protein] which results in decreased susceptibility to Norepinephrine (PMID 15834289)
- [EGF protein co-treated with Norepinephrine] results in increased expression of MYC mRNA (PMID 12632255)
- EGFR protein inhibits the reaction [Norepinephrine results in increased phosphorylation of SHC1 protein alternative form] (PMID 19168439)
- Mn(III) 5,10,15,20-tetrakis(N-methylpyridinium-2-yl)porphyrin inhibits the reaction [[Norepinephrine co-treated with Propranolol] results in increased phosphorylation of ELK1 protein] (PMID 11880281)
- [Norepinephrine co-treated with Propranolol] results in increased phosphorylation of ELK1 protein (PMID 11880281)
- KT 5720 inhibits the reaction [Norepinephrine inhibits the reaction [Carbachol results in increased expression of FGF1 protein]] (PMID 15264218)
- Norepinephrine inhibits the reaction [Carbachol results in increased expression of FGF1 protein] (PMID 15264218)
- FNDC5 protein results in decreased abundance of Norepinephrine (PMID 32165127)
- 1-(6-((3-methoxyestra-1,3,5(10)-trien-17-yl)amino)hexyl)-1H-pyrrole-2,5-dione inhibits the reaction [Norepinephrine results in increased expression of FOS mRNA] (PMID 19225867)
- 2-(2-amino-3-methoxyphenyl)-4H-1-benzopyran-4-one inhibits the reaction [Norepinephrine results in increased expression of FOS mRNA] (PMID 19225867)
- bisindolylmaleimide inhibits the reaction [Norepinephrine results in increased expression of FOS mRNA] (PMID 19225867)
- Prazosin inhibits the reaction [Norepinephrine results in increased expression of FOS mRNA] (PMID 19225867)
- Tetradecanoylphorbol Acetate promotes the reaction [Norepinephrine results in increased expression of FOS mRNA] (PMID 19225867)
- 2-(4-morpholinyl)-8-phenyl-4H-1-benzopyran-4-one inhibits the reaction [Norepinephrine results in increased phosphorylation of FOXO3 protein] (PMID 19168439)
- SHC1 protein affects the reaction [Norepinephrine results in increased phosphorylation of FOXO3 protein] (PMID 19168439)
- Metoprolol inhibits the reaction [Norepinephrine results in increased activity of G6PD protein] (PMID 1378361)
- Prazosin inhibits the reaction [Norepinephrine results in increased activity of G6PD protein] (PMID 1378361)
- [Progesterone co-treated with Norepinephrine] results in increased expression of GABPA mRNA (PMID 16954335)
- N-(1-methyl-5-indolyl)-N'-(3-methyl-5-isothiazolyl)urea inhibits the reaction [Norepinephrine results in increased expression of HTR2B protein] (PMID 20374255)
- IGF1 protein results in decreased susceptibility to Norepinephrine (PMID 17184500)
- Prazosin inhibits the reaction [IGF1 protein results in decreased susceptibility to Norepinephrine] (PMID 17184500)
- Carvedilol inhibits the reaction [Norepinephrine results in increased expression of IL1B mRNA] (PMID 10722803)
- Norepinephrine promotes the reaction [IL1B protein results in increased expression of IL6 protein] (PMID 8392517)
- 2-(2-amino-3-methoxyphenyl)-4H-1-benzopyran-4-one inhibits the reaction [Norepinephrine results in increased expression of IL6 mRNA] (PMID 12619890)
- Carvedilol inhibits the reaction [Norepinephrine results in increased expression of IL6 mRNA] (PMID 10722803, 11406463)
- ICI 118551 inhibits the reaction [Norepinephrine results in increased expression of IL6 mRNA] (PMID 12619890)
- Metoprolol inhibits the reaction [Norepinephrine results in increased expression of IL6 mRNA] (PMID 11406463, 12619890)
- Norepinephrine promotes the reaction [TNF protein results in increased expression of IL6 protein] (PMID 8392517)
- Propranolol inhibits the reaction [Norepinephrine results in increased expression of IL6 mRNA] (PMID 12619890)
- INS1 protein inhibits the reaction [[Theophylline co-treated with Norepinephrine] results in increased abundance of Cyclic AMP] (PMID 4306506)
- 1-(6-((3-methoxyestra-1,3,5(10)-trien-17-yl)amino)hexyl)-1H-pyrrole-2,5-dione inhibits the reaction [Norepinephrine results in increased expression of JUN mRNA] (PMID 19225867)
- 2-(2-amino-3-methoxyphenyl)-4H-1-benzopyran-4-one inhibits the reaction [Norepinephrine results in increased expression of JUN mRNA] (PMID 19225867)
- 2-(2-amino-3-methoxyphenyl)-4H-1-benzopyran-4-one inhibits the reaction [Norepinephrine results in increased phosphorylation of JUN protein] (PMID 19225867)
- bisindolylmaleimide inhibits the reaction [Norepinephrine results in increased expression of JUN mRNA] (PMID 19225867)
- bisindolylmaleimide inhibits the reaction [Norepinephrine results in increased phosphorylation of JUN protein] (PMID 19225867)
- Prazosin inhibits the reaction [Norepinephrine results in increased expression of JUN mRNA] (PMID 19225867)
- pyrazolanthrone inhibits the reaction [Norepinephrine results in increased phosphorylation of JUN protein] (PMID 19225867)
- Tetradecanoylphorbol Acetate promotes the reaction [Norepinephrine results in increased expression of JUN mRNA] (PMID 19225867)
- KCNMA1 protein affects the susceptibility to Norepinephrine (PMID 22226998)
- Norepinephrine results in decreased secretion of and results in decreased expression of LHB protein (PMID 3953791)
- Phenoxybenzamine inhibits the reaction [Norepinephrine results in decreased secretion of and results in decreased expression of LHB protein] (PMID 3953791)
- Piperoxan inhibits the reaction [Norepinephrine results in decreased secretion of and results in decreased expression of LHB protein] (PMID 3953791)
- Prazosin inhibits the reaction [Norepinephrine results in decreased secretion of and results in decreased expression of LHB protein] (PMID 3953791)
- Prazosin inhibits the reaction [Norepinephrine results in increased expression of LPL mRNA] (PMID 9032464)
- Propranolol inhibits the reaction [Norepinephrine results in increased expression of LPL mRNA] (PMID 9032464)
- 1,2-bis(2-aminophenoxy)ethane N,N,N',N'-tetraacetic acid acetoxymethyl ester inhibits the reaction [[Norepinephrine co-treated with Timolol] results in increased activity of and results in increased phosphorylation of MAPK1 protein] (PMID 11914123)
- 2-(2-amino-3-methoxyphenyl)-4H-1-benzopyran-4-one inhibits the reaction [Norepinephrine results in increased activity of and results in increased phosphorylation of MAPK1 protein] (PMID 20434527)
- 4-(2-aminoethyl)benzenesulfonylfluoride inhibits the reaction [[Norepinephrine co-treated with Propranolol] results in increased phosphorylation of MAPK1 protein] (PMID 11880281)
- 4-amino-5-(4-methylphenyl)-7-(tert-butyl)pyrazolo(3,4-d)pyrimidine inhibits the reaction [[Norepinephrine co-treated with Timolol] results in increased activity of and results in increased phosphorylation of MAPK1 protein] (PMID 11914123)
- AG 1879 inhibits the reaction [[Norepinephrine co-treated with Timolol] results in increased phosphorylation of MAPK1 protein] (PMID 11914123)
- Cadmium Chloride inhibits the reaction [[Norepinephrine co-treated with Propranolol] results in increased phosphorylation of MAPK1 protein] (PMID 11880281)
- cadmium sulfate inhibits the reaction [[Norepinephrine co-treated with Propranolol] results in increased phosphorylation of MAPK1 protein] (PMID 11880281)
- Carvedilol inhibits the reaction [Norepinephrine results in increased phosphorylation of MAPK1 protein] (PMID 11054474)
- diphenyleneiodonium inhibits the reaction [[Norepinephrine co-treated with Propranolol] results in increased phosphorylation of MAPK1 protein] (PMID 11880281)
- Egtazic Acid inhibits the reaction [[Norepinephrine co-treated with Timolol] results in increased activity of and results in increased phosphorylation of MAPK1 protein] (PMID 11914123)
- Gadolinium inhibits the reaction [[Norepinephrine co-treated with Timolol] results in increased activity of MAPK1 protein] (PMID 11914123)
- Mn(III) 5,10,15,20-tetrakis(N-methylpyridinium-2-yl)porphyrin inhibits the reaction [[Norepinephrine co-treated with Propranolol] results in increased phosphorylation of MAPK1 protein] (PMID 11880281)
- N-(8-aminooctyl)-5-iodonaphthalene-1-sulfonamide inhibits the reaction [[Norepinephrine co-treated with Timolol] results in increased activity of and results in increased phosphorylation of MAPK1 protein] (PMID 11914123)
- N,N'-bis(salicylideneamino)ethane-manganese(II) inhibits the reaction [[Norepinephrine co-treated with Propranolol] results in increased phosphorylation of MAPK1 protein] (PMID 11880281)
- [Norepinephrine co-treated with Propranolol] results in increased phosphorylation of MAPK1 protein (PMID 11880281)
- [Norepinephrine co-treated with Timolol] results in increased activity of and results in increased phosphorylation of MAPK1 protein (PMID 11914123)
- Norepinephrine results in increased activity of and results in increased phosphorylation of MAPK1 protein (PMID 20434527)
- oxophenylarsine inhibits the reaction [[Norepinephrine co-treated with Propranolol] results in increased phosphorylation of MAPK1 protein] (PMID 11880281)
- Prazosin affects the reaction [Norepinephrine results in increased activity of and results in increased phosphorylation of MAPK1 protein] (PMID 20434527)
- Prazosin inhibits the reaction [[Norepinephrine co-treated with Propranolol] results in increased phosphorylation of MAPK1 protein] (PMID 11880281)
- Trifluoperazine inhibits the reaction [[Norepinephrine co-treated with Timolol] results in increased activity of MAPK1 protein] (PMID 11914123)
- W 7 inhibits the reaction [[Norepinephrine co-treated with Timolol] results in increased activity of and results in increased phosphorylation of MAPK1 protein] (PMID 11914123)
- 1,2-bis(2-aminophenoxy)ethane N,N,N',N'-tetraacetic acid acetoxymethyl ester inhibits the reaction [[Norepinephrine co-treated with Timolol] results in increased activity of and results in increased phosphorylation of MAPK3 protein] (PMID 11914123)
- 2-(2-amino-3-methoxyphenyl)-4H-1-benzopyran-4-one inhibits the reaction [Norepinephrine results in increased activity of and results in increased phosphorylation of MAPK3 protein] (PMID 20434527)
- 4-(2-aminoethyl)benzenesulfonylfluoride inhibits the reaction [[Norepinephrine co-treated with Propranolol] results in increased phosphorylation of MAPK3 protein] (PMID 11880281)
- 4-amino-5-(4-methylphenyl)-7-(tert-butyl)pyrazolo(3,4-d)pyrimidine inhibits the reaction [[Norepinephrine co-treated with Timolol] results in increased activity of and results in increased phosphorylation of MAPK3 protein] (PMID 11914123)
- AG 1879 inhibits the reaction [[Norepinephrine co-treated with Timolol] results in increased phosphorylation of MAPK3 protein] (PMID 11914123)
- Cadmium Chloride inhibits the reaction [[Norepinephrine co-treated with Propranolol] results in increased phosphorylation of MAPK3 protein] (PMID 11880281)
- cadmium sulfate inhibits the reaction [[Norepinephrine co-treated with Propranolol] results in increased phosphorylation of MAPK3 protein] (PMID 11880281)
- Carvedilol inhibits the reaction [Norepinephrine results in increased phosphorylation of MAPK3 protein] (PMID 11054474)
- diphenyleneiodonium inhibits the reaction [[Norepinephrine co-treated with Propranolol] results in increased phosphorylation of MAPK3 protein] (PMID 11880281)
- Egtazic Acid inhibits the reaction [[Norepinephrine co-treated with Timolol] results in increased activity of and results in increased phosphorylation of MAPK3 protein] (PMID 11914123)
- Gadolinium inhibits the reaction [[Norepinephrine co-treated with Timolol] results in increased activity of MAPK3 protein] (PMID 11914123)
- Mn(III) 5,10,15,20-tetrakis(N-methylpyridinium-2-yl)porphyrin inhibits the reaction [[Norepinephrine co-treated with Propranolol] results in increased phosphorylation of MAPK3 protein] (PMID 11880281)
- N-(8-aminooctyl)-5-iodonaphthalene-1-sulfonamide inhibits the reaction [[Norepinephrine co-treated with Timolol] results in increased activity of and results in increased phosphorylation of MAPK3 protein] (PMID 11914123)
- N,N'-bis(salicylideneamino)ethane-manganese(II) inhibits the reaction [[Norepinephrine co-treated with Propranolol] results in increased phosphorylation of MAPK3 protein] (PMID 11880281)
- [Norepinephrine co-treated with Propranolol] results in increased phosphorylation of MAPK3 protein (PMID 11880281)
- [Norepinephrine co-treated with Timolol] results in increased activity of and results in increased phosphorylation of MAPK3 protein (PMID 11914123)
- Norepinephrine results in increased activity of and results in increased phosphorylation of MAPK3 protein (PMID 20434527)
- oxophenylarsine inhibits the reaction [[Norepinephrine co-treated with Propranolol] results in increased phosphorylation of MAPK3 protein] (PMID 11880281)
- Prazosin inhibits the reaction [[Norepinephrine co-treated with Propranolol] results in increased phosphorylation of MAPK3 protein] (PMID 11880281)
- Trifluoperazine inhibits the reaction [[Norepinephrine co-treated with Timolol] results in increased activity of MAPK3 protein] (PMID 11914123)
